NUSAP1: innate immunity interactions
Curated in InnateDB. Organism: Homo sapiens.

- APP interacts with NUSAP1 (physical association). protein array, PMID 21832049
- NUSAP1 interacts with ELAVL1 (physical association; NUSAP1 rna). anti bait coimmunoprecipitation, epithelial cell, cervical cancer cell line, PMID 19322201